aspartate ammonia-lyase
EC 4.3.1.1
Class: Lyases > Carbon-nitrogen lyases > Ammonia-lyases
Systematic name: L-aspartate ammonia-lyase (fumarate-forming)
Also called: aspartase; fumaric aminase; L-aspartase; L-aspartate ammonia-lyase

[Reaction]
- L-aspartate = fumarate + NH3

[Reactions in KEGG]
- L-Aspartate <=> Fumarate + Ammonia (R00490)

[Substrates]
- L-aspartate

[Products]
- fumarate; NH3

[Pathways]
- Alanine, aspartate and glutamate metabolism (map00250)
- Metabolic pathways (map01100)

[Orthologs]
- aspartate ammonia-lyase (aspA, K01744): E. coli aspA

[History]
- EC 4.3.1.1 created 1961

[References]
- Ellfolk N. Studies on aspartase. 1. Quantitative separation of aspartase from bacterial cells, and its partial purification. Acta Chem Scand 7:824-830 (1953)
